RAB3IP (Homo sapiens): relations recorded in PhosphoSitePlus

RAB3IP has its phosphorylation controlled by AKT1 [PMID 20736484, 23749302, 27251275, 36797475]; STK38 [PMID 19276368, 21712546, 22496350, 22617229, 23186163, 23435566 and 5 more]; STK38L [PMID 19276368, 21712546, 22496350, 22617229, 23186163, 23435566 and 5 more].